EC 1.14.19.79: 3beta,22alpha-dihydroxysteroid 3-dehydrogenase

Reaction catalysed:
- (22S)-22-hydroxycampesterol + reduced [NADPH--hemoprotein reductase] + O2 = (22S)-22-hydroxycampest-4-en-3-one + oxidized [NADPH--hemoprotein reductase] + 2 H2O + H(+)
- 6-deoxoteasterone + reduced [NADPH--hemoprotein reductase] + O2 = 3-dehydro-6-deoxoteasterone + oxidized [NADPH--hemoprotein reductase] + 2 H2O + H(+)
Other names: CYP90A1
Comments:
- This cytochrome P450 (heme-thiolate) enzyme, characterized from the plant Arabidopsis thaliana, catalyzes C-3 dehydrogenation of all 3beta-hydroxy brassinosteroid synthesis intermediates with 22-hydroxylated or 2(2),2(3)-dihydroxylated side chains.
Class: Oxidoreductases (EC 1.-.-.-) > Acting on paired donors, with incorporation or reduction of molecular oxygen. The oxygen incorporated need not be derived from O2 (EC 1.14.-.-) > With oxidation of a pair of donors resulting in the reduction of molecular oxygen to two molecules of water (EC 1.14.19.-)
Rhea reactions: (22S)-22-hydroxycampesterol + reduced [NADPH--hemoprotein reductase] + O2 = (22S)-22-hydroxycampest-4-en-3-one + oxidized [NADPH--hemoprotein reductase] + 2 H2O + H(+) (RHEA:69971); 6-deoxoteasterone + reduced [NADPH--hemoprotein reductase] + O2 = 3-dehydro-6-deoxoteasterone + oxidized [NADPH--hemoprotein reductase] + 2 H2O + H(+) (RHEA:69983)
Cofactors recorded on its proteins: heme (2)
Pathways recorded on its proteins:
- Plant hormone biosynthesis; brassinosteroid biosynthesis (2)

Swiss-Prot proteins (2 in 2 organisms):
- Arabidopsis thaliana (Mouse-ear cress): CYP90A1 (Q42569)
- Brachypodium distachyon (Purple false brome) (Trachynia distachya): CYP90A1 (I1IUJ6)
